ciglitazone (part 2 of 2)
Homo sapiens, Comparative Toxicogenomics Database, MeSH C039671

- [ciglitazone binds to PPARG protein alternative form] which results in increased expression of MTMR4 mRNA (PMID 16197558)
- NCOA1 protein inhibits the reaction [ciglitazone results in decreased expression of MYC protein] (PMID 21080969)
- NCOA1 affects the susceptibility to ciglitazone (PMID 21080969)
- [ciglitazone binds to PPARG protein alternative form] which results in increased expression of NDRG2 mRNA (PMID 16197558)
- ciglitazone results in decreased activity of [RELA protein binds to NFKB1 protein] (PMID 17425601)
- [ciglitazone binds to PPARG protein] which results in increased expression of NPC1 mRNA (PMID 16197558)
- [ciglitazone binds to PPARG protein alternative form] which results in increased expression of NR1H3 mRNA (PMID 16197558)
- NR2F1 protein promotes the reaction [[SR 11237 co-treated with ciglitazone] results in increased expression of RARB protein] (PMID 12839938)
- [ciglitazone binds to PPARG protein alternative form] which results in increased expression of NREP mRNA (PMID 16197558)
- [ciglitazone binds to PPARG protein alternative form] which results in increased expression of OAS1 mRNA (PMID 16197558)
- [ciglitazone binds to PPARG protein] which results in increased expression of OAS1 mRNA (PMID 16197558)
- [ciglitazone binds to PPARG protein alternative form] which results in increased expression of OPTN mRNA (PMID 16197558)
- [ciglitazone binds to PPARG protein] which results in increased expression of OPTN mRNA (PMID 16197558)
- [ciglitazone binds to PPARG protein] which results in increased expression of OSMR mRNA (PMID 16197558)
- [ciglitazone binds to PPARG protein alternative form] which results in increased expression of PALM2AKAP2 mRNA (PMID 16197558)
- benzyloxycarbonyl-isoleucyl-glutamyl-threonyl-aspartic acid fluoromethyl ketone inhibits the reaction [ciglitazone promotes the reaction [Niflumic Acid results in increased cleavage of PARP1 protein]] (PMID 21067863)
- benzyloxycarbonyl-isoleucyl-glutamyl-threonyl-aspartic acid fluoromethyl ketone inhibits the reaction [Niflumic Acid promotes the reaction [ciglitazone results in increased cleavage of PARP1 protein]] (PMID 21067863)
- ciglitazone promotes the reaction [Niflumic Acid results in increased cleavage of PARP1 protein] (PMID 21067863)
- ciglitazone results in increased cleavage of and results in increased activity of PARP1 protein (PMID 15492468)
- Niflumic Acid promotes the reaction [ciglitazone results in increased cleavage of PARP1 protein] (PMID 21067863)
- [ciglitazone binds to PPARG protein alternative form] which results in increased expression of PCK1 mRNA (PMID 16197558)
- [ciglitazone binds to PPARG protein] which results in increased expression of PCK1 mRNA (PMID 16197558)
- [ciglitazone binds to PPARG protein alternative form] which results in increased expression of PDZK1 mRNA (PMID 16197558)
- [ciglitazone binds to PPARG protein] which results in increased expression of PDZK1 mRNA (PMID 16197558)
- [ciglitazone binds to PPARG protein] which results in increased expression of PHKA2 mRNA (PMID 16197558)
- [ciglitazone binds to PPARG protein alternative form] which results in increased expression of PHLPP1 mRNA (PMID 16197558)
- [ciglitazone binds to PPARG protein alternative form] which results in increased expression of PIM1 mRNA (PMID 16197558)
- [ciglitazone binds to PPARG protein] which results in increased expression of PIM1 mRNA (PMID 16197558)
- [ciglitazone binds to PPARG protein alternative form] which results in increased expression of PLA2G2A mRNA (PMID 16197558)
- [ciglitazone binds to PPARG protein alternative form] which results in increased expression of PLAC8 mRNA (PMID 16197558)
- [ciglitazone binds to PPARG protein alternative form] which results in increased expression of PLCXD1 mRNA (PMID 16197558)
- [ciglitazone binds to PPARG protein alternative form] which results in increased expression of PLIN2 mRNA (PMID 16197558)
- [ciglitazone binds to PPARG protein] which results in increased expression of PLIN2 mRNA (PMID 16197558)
- [ciglitazone binds to PPARG protein alternative form] which results in increased expression of PLSCR4 mRNA (PMID 16197558)
- [ciglitazone binds to PPARG protein alternative form] which results in increased expression of PMM1 mRNA (PMID 16197558)
- [ciglitazone binds to PPARG protein] which results in increased expression of PNRC1 mRNA (PMID 16197558)
- [ciglitazone binds to PPARG protein alternative form] which results in increased expression of POR mRNA (PMID 16197558)
- [ciglitazone binds to PPARG protein] which results in increased expression of POR mRNA (PMID 16197558)
- ciglitazone promotes the reaction [PPARA protein results in increased expression of PTGS2 mRNA] (PMID 11840453)
- N-(2-cyclohexyloxy-4-nitrophenyl)methanesulfonamide inhibits the reaction [ciglitazone results in increased expression of PPARA mRNA] (PMID 11840453)
- nimesulide inhibits the reaction [ciglitazone promotes the reaction [PPARA protein results in increased expression of PTGS2 mRNA]] (PMID 11840453)
- nimesulide inhibits the reaction [ciglitazone results in increased expression of PPARA mRNA] (PMID 11840453)
- ciglitazone binds to and results in decreased activity of PPARG protein (PMID 12391285)
- ciglitazone binds to and results in increased activity of PPARG protein (PMID 11030710, 11343236, 12604364)
- [ciglitazone binds to PPARG protein alternative form] which results in increased expression of PRKCD mRNA (PMID 16197558)
- [ciglitazone binds to PPARG protein alternative form] which results in increased expression of PSD4 mRNA (PMID 16197558)
- [ciglitazone binds to PPARG protein alternative form] which results in increased expression of RETSAT mRNA (PMID 16197558)
- [ciglitazone binds to PPARG protein alternative form] which results in increased expression of RNASE4 mRNA (PMID 16197558)
- [ciglitazone binds to PPARG protein alternative form] which results in increased expression of RNF128 mRNA (PMID 16197558)
- [ciglitazone binds to PPARG protein alternative form] which results in increased expression of RPS6KC1 mRNA (PMID 16197558)
- [ciglitazone binds to PPARG protein alternative form] which results in increased expression of S100P mRNA (PMID 16197558)
- [ciglitazone binds to PPARG protein alternative form] which results in increased expression of SEC23A mRNA (PMID 16197558)
- [ciglitazone binds to PPARG protein alternative form] which results in increased expression of SEMA3G mRNA (PMID 16197558)
- [ciglitazone binds to PPARG protein alternative form] which results in increased expression of SEPTIN10 mRNA (PMID 16197558)
- [ciglitazone binds to PPARG protein alternative form] which results in increased expression of SERPINE1 mRNA (PMID 16197558)
- [ciglitazone binds to PPARG protein alternative form] which results in increased expression of SLC30A10 mRNA (PMID 16197558)
- [ciglitazone binds to PPARG protein alternative form] which results in increased expression of SLC50A1 mRNA (PMID 16197558)
- [ciglitazone binds to PPARG protein alternative form] which results in increased expression of SNRK mRNA (PMID 16197558)
- [ciglitazone binds to PPARG protein alternative form] which results in increased expression of SORL1 mRNA (PMID 16197558)
- [ciglitazone binds to PPARG protein alternative form] which results in increased expression of SOWAHC mRNA (PMID 16197558)
- [ciglitazone binds to PPARG protein alternative form] which results in increased expression of STBD1 mRNA (PMID 16197558)
- [ciglitazone binds to PPARG protein alternative form] which results in increased expression of SUN2 mRNA (PMID 16197558)
- [ciglitazone binds to PPARG protein alternative form] which results in increased expression of TCAF1 mRNA (PMID 16197558)
- [ciglitazone binds to PPARG protein alternative form] which results in increased expression of TIMP3 mRNA (PMID 16197558)
- [ciglitazone binds to PPARG protein alternative form] which results in increased expression of TMEM53 mRNA (PMID 16197558)
- [ciglitazone binds to PPARG protein alternative form] which results in increased expression of TNS1 mRNA (PMID 16197558)
- [ciglitazone binds to PPARG protein alternative form] which results in increased expression of TRAF3IP2 mRNA (PMID 16197558)
- [ciglitazone binds to PPARG protein alternative form] which results in increased expression of UGT1A6 mRNA (PMID 16197558)
- [ciglitazone binds to PPARG protein alternative form] which results in increased expression of UGT1A9 mRNA (PMID 16197558)
- [ciglitazone binds to PPARG protein alternative form] which results in increased expression of VEGFA mRNA (PMID 16197558)
- [ciglitazone binds to PPARG protein alternative form] which results in increased expression of VNN1 mRNA (PMID 16197558)
- [ciglitazone binds to PPARG protein alternative form] which results in increased expression of ZNF185 mRNA (PMID 16197558)
- [ciglitazone binds to PPARG protein] which results in increased expression of RBMS1 mRNA (PMID 16197558)
- [ciglitazone binds to PPARG protein] which results in increased expression of RNF10 mRNA (PMID 16197558)
- [ciglitazone binds to PPARG protein] which results in increased expression of S100P mRNA (PMID 16197558)
- [ciglitazone binds to PPARG protein] which results in increased expression of SERPINE1 mRNA (PMID 16197558)
- [ciglitazone binds to PPARG protein] which results in increased expression of SLC30A10 mRNA (PMID 16197558)
- [ciglitazone binds to PPARG protein] which results in increased expression of SLC4A7 mRNA (PMID 16197558)
- [ciglitazone binds to PPARG protein] which results in increased expression of SORL1 mRNA (PMID 16197558)
- [ciglitazone binds to PPARG protein] which results in increased expression of SOWAHC mRNA (PMID 16197558)
- [ciglitazone binds to PPARG protein] which results in increased expression of SQSTM1 mRNA (PMID 16197558)
- [ciglitazone binds to PPARG protein] which results in increased expression of STBD1 mRNA (PMID 16197558)
- [ciglitazone binds to PPARG protein] which results in increased expression of STX7 mRNA (PMID 16197558)
- [ciglitazone binds to PPARG protein] which results in increased expression of TBC1D4 mRNA (PMID 16197558)
- [ciglitazone binds to PPARG protein] which results in increased expression of TCAF1 mRNA (PMID 16197558)
- [ciglitazone binds to PPARG protein] which results in increased expression of TGIF1 mRNA (PMID 16197558)
- [ciglitazone binds to PPARG protein] which results in increased expression of TMBIM1 mRNA (PMID 16197558)
- [ciglitazone binds to PPARG protein] which results in increased expression of VEGFA mRNA (PMID 16197558)
- ciglitazone inhibits the reaction [Lipopolysaccharides results in decreased expression of PPARG mRNA] (PMID 12604364)
- ciglitazone promotes the reaction [PPARG protein results in increased expression of PTGS2 mRNA] (PMID 11840453)
- monobutyl phthalate inhibits the reaction [ciglitazone binds to and results in increased activity of PPARG protein] (PMID 16326050)
- N-(2-cyclohexyloxy-4-nitrophenyl)methanesulfonamide inhibits the reaction [ciglitazone results in increased expression of PPARG mRNA] (PMID 11840453)
- nimesulide inhibits the reaction [ciglitazone promotes the reaction [PPARG protein results in increased expression of PTGS2 mRNA]] (PMID 11840453)
- nimesulide inhibits the reaction [ciglitazone results in increased expression of PPARG mRNA] (PMID 11840453)
- norathyriol inhibits the reaction [ciglitazone results in increased activity of PPARG protein] (PMID 18393431)
- PPARG promotes the reaction [ciglitazone results in increased expression of PTGS2 mRNA] (PMID 11840453)
- PPARG promotes the reaction [ciglitazone results in increased expression of PTGS2 protein] (PMID 11840453)
- PPARG protein mutant form results in decreased susceptibility to ciglitazone (PMID 19922793)
- PPARG protein promotes the reaction [ciglitazone promotes the reaction [SR 11237 results in increased expression of RARB protein]] (PMID 12839938)
- Quercetin inhibits the reaction [ciglitazone results in increased activity of PPARG protein] (PMID 18393431)
- [Cisplatin co-treated with ciglitazone] results in decreased expression of PTGER3 (PMID 21681689)
- [Cisplatin co-treated with ciglitazone] results in decreased expression of PTGES (PMID 21681689)
- 2-chloro-5-nitrobenzanilide inhibits the reaction [ciglitazone results in increased expression of PTGS2 mRNA] (PMID 16417216)
- 2-chloro-5-nitrobenzanilide inhibits the reaction [ciglitazone results in increased expression of PTGS2 protein] (PMID 16417216)
- ciglitazone results in increased expression of and results in increased activity of PTGS2 protein (PMID 12517972)
- [Cisplatin co-treated with ciglitazone] results in decreased expression of PTGS2 (PMID 21681689)
- Dexamethasone inhibits the reaction [ciglitazone results in increased expression of and results in increased activity of PTGS2 protein] (PMID 12517972)
- nimesulide inhibits the reaction [ciglitazone results in increased expression of PTGS2 mRNA] (PMID 11840453)
- nimesulide inhibits the reaction [ciglitazone results in increased expression of PTGS2 protein] (PMID 11840453)
- 15-deoxy-delta(12,14)-prostaglandin J2 inhibits the reaction [ciglitazone promotes the reaction [SR 11237 results in increased expression of RARB protein]] (PMID 12839938)
- bisphenol A diglycidyl ether inhibits the reaction [ciglitazone promotes the reaction [SR 11237 results in increased expression of RARB protein]] (PMID 12839938)
- ciglitazone promotes the reaction [SR 11237 results in increased expression of RARB protein] (PMID 12839938)
- [Cisplatin co-treated with ciglitazone] results in decreased expression of VEGFA (PMID 21681689)
- [[Cisplatin co-treated with ciglitazone] results in decreased expression of VEGFA] which results in decreased abundance of Dinoprostone (PMID 21681689)

Effects on cell and tissue processes:
- 2-chloro-5-nitrobenzanilide inhibits the reaction [ciglitazone results in increased apoptotic process], in Neuroglia, Cell Line, Tumor (PMID 17940898)
- Acetylcysteine inhibits the reaction [ciglitazone results in increased apoptotic process], in Neuroglia, Cell Line, Tumor (PMID 17940898)
- benzyloxycarbonyl-isoleucyl-glutamyl-threonyl-aspartic acid fluoromethyl ketone inhibits the reaction [ciglitazone promotes the reaction [Niflumic Acid results in increased apoptotic process]], in Lung, Cell Line, Tumor (PMID 21067863)
- benzyloxycarbonyl-isoleucyl-glutamyl-threonyl-aspartic acid fluoromethyl ketone inhibits the reaction [Niflumic Acid promotes the reaction [ciglitazone results in increased apoptotic process]], in Lung, Cell Line, Tumor (PMID 21067863)
- ciglitazone promotes the reaction [FAS affects apoptotic process], in HT29 Cells (PMID 14532729)
- ciglitazone promotes the reaction [Niflumic Acid results in increased apoptotic process], in Lung, Cell Line, Tumor (PMID 21067863)
- ciglitazone results in increased apoptotic process, in Amnion, Cell Line (PMID 11785780)
- ciglitazone results in increased apoptotic process, in Neuroglia, Cell Line, Tumor (PMID 17940898)
- ciglitazone results in increased apoptotic process, in Lung, Cell Line, Tumor (PMID 21067863)
- ciglitazone results in increased apoptotic process, in Skin, Cell Line, Tumor (PMID 14512786)
- ciglitazone results in increased apoptotic process, in Stomach, Cell Line, Tumor (PMID 15492468)
- [ciglitazone results in increased apoptotic process] which results in decreased expression of XIAP, in Neuroglia, Cell Line, Tumor (PMID 17940898)
- DDIT3 mutant form inhibits the reaction [ciglitazone promotes the reaction [Niflumic Acid results in increased apoptotic process]], in Lung, Cell Line, Tumor (PMID 21067863)
- DDIT3 mutant form inhibits the reaction [Niflumic Acid promotes the reaction [ciglitazone results in increased apoptotic process]], in Lung, Cell Line, Tumor (PMID 21067863)
- Niflumic Acid promotes the reaction [ciglitazone results in increased apoptotic process], in Lung, Cell Line, Tumor (PMID 21067863)
- ciglitazone results in decreased cell cycle, in U937 Cells (PMID 16647253)
- Ascorbic Acid inhibits the reaction [ciglitazone results in increased cell death], in Jurkat Cells (PMID 17325128)
- ciglitazone results in increased cell death, in Jurkat Cells (PMID 17325128)
- manganese(III)-tetrakis(4-benzoic acid)porphyrin inhibits the reaction [ciglitazone results in increased cell death], in Jurkat Cells (PMID 17325128)
- ciglitazone promotes the reaction [Butyric Acid results in increased cell differentiation], in Caco-2 Cells (PMID 10833422)
- ciglitazone promotes the reaction [Niflumic Acid results in decreased cell population proliferation], in Lung, Cell Line, Tumor (PMID 21067863)
- ciglitazone results in decreased cell population proliferation, in Lung, Cell Line, Tumor (PMID 21067863)
- ciglitazone results in decreased cell population proliferation, in Skin, Cell Line, Tumor (PMID 14512786)
- ciglitazone results in decreased cell population proliferation, in Esophagus, Cell Line, Tumor (PMID 15387324)
- ciglitazone results in decreased cell population proliferation, in U937 Cells (PMID 16647253)
- GAST protein inhibits the reaction [ciglitazone results in decreased cell population proliferation], in Esophagus, Cell Line, Tumor (PMID 15387324)
- Niflumic Acid promotes the reaction [ciglitazone results in decreased cell population proliferation], in Lung, Cell Line, Tumor (PMID 21067863)
- ciglitazone results in increased negative regulation of cell population proliferation, in Hep G2 Cells (PMID 35734227)
- [ciglitazone results in increased susceptibility to [tetrabromobisphenol A co-treated with tetrachlorodian]] which results in increased negative regulation of cell population proliferation, in Hep G2 Cells (PMID 35734227)
- [ciglitazone results in increased susceptibility to tetrachlorodian] which results in increased negative regulation of cell population proliferation, in Hep G2 Cells (PMID 35734227)
- tetrachlorodian promotes the reaction [ciglitazone results in increased negative regulation of cell population proliferation], in Hep G2 Cells (PMID 35734227)
- ciglitazone inhibits the reaction [[tetrabromobisphenol A co-treated with tetrachlorodian] results in increased neutral lipid biosynthetic process], in Hep G2 Cells (PMID 35734227)
- [[tetrabromobisphenol A co-treated with tetrachlorodian] results in increased susceptibility to ciglitazone] which affects neutral lipid biosynthetic process, in Hep G2 Cells (PMID 35734227)
- [[tetrabromobisphenol A co-treated with tetrachlorodian] results in increased positive regulation of response to drug] which results in increased susceptibility to ciglitazone, in Hep G2 Cells (PMID 35734227)
- 2-chloro-5-nitrobenzanilide inhibits the reaction [ciglitazone results in decreased regulation of mitochondrial membrane potential], in Neuroglia, Cell Line, Tumor (PMID 17940898)
- Acetylcysteine inhibits the reaction [ciglitazone results in decreased regulation of mitochondrial membrane potential], in Neuroglia, Cell Line, Tumor (PMID 17940898)
- ciglitazone results in decreased regulation of mitochondrial membrane potential, in Neuroglia, Cell Line, Tumor (PMID 17940898)
- ciglitazone results in increased response to oxidative stress, in Neuroglia, Cell Line, Tumor (PMID 17940898)
